A KEGG ortholog group

Pathways
  Homologous recombination (map03440)

Functional classification
  KEGG Orthology (KO) > Brite Hierarchies > Protein families: genetic information processing > Ubiquitin system
  KEGG Orthology (KO) > Brite Hierarchies > Protein families: genetic information processing > Chromosome and associated proteins
  KEGG Orthology (KO) > Brite Hierarchies > Protein families: genetic information processing > DNA repair and recombination proteins
  Ubiquitin system > Deubiquitinating enzyme (DUB) > Ubiquitin-specific proteases (UBPs) > BRISC complex
  Chromosome and associated proteins > Eukaryotic type > Centrosome formation proteins > Microtubules and associated factors > BRISC complex
  DNA repair and recombination proteins > Eukaryotic type > DSBR (double strand breaks repair) > HR (homologous recombination) > BRCA1-A complex

The ortholog described above: BRISC and BRCA1-A complex member 1
KEGG ortholog K20776
Symbol: BABAM, NBA1, MERIT40

Genes in model organisms
  Homo sapiens (human): BABAM1
  Mus musculus (house mouse): Babam1
  Arabidopsis thaliana (thale cress): AT4G32960
  Rattus norvegicus (rat): Babam1
  Danio rerio (zebrafish): babam1
  Oryza sativa japonica (Japanese rice): 4340143

References
  Shao G et al. MERIT40 controls BRCA1-Rap80 complex integrity and recruitment to DNA double-strand breaks. Genes Dev 23:740-54 (2009) doi:10.1101/gad.1739609
